Text mining of the figure suggests these Homo sapiens genes: C3, CFI, CFB, C5, IL1B, C7, C6, C9, RPE

Caption: Schematic shows the alternative complement pathway. Magenta text and cross- interaction of Aβ with complement factor I (CFI) causes reduction of its enzymatic activity and a reduction of the conversion of C3bH to iC3b. Light Blue text- Degradation pathway of C3b to C3d via C3bH, modulated by complement factor H (CFH) and CFI. Black text- conversion of C3b to C3 convertase. Orange-Amplification loop C3 to C3a + C3b. Red-Termination phase resulting in conversion of C5 to C5b78(9)n (membrane attack complex [MAC]). Aβ directly and indirectly produces a local inflammatory environment in retinal pigment epithelial (RPE) cells by modulating release of MCP-1, which leads to recruitment of macrophages and microglia locally, and production of TNF-α and IL1β. The action of these factors on the RPE leads to the release of complement factor B (CFB, green), which in turn is the second mechanism leading to activation of the alternative complement cascade [].
Paper: A monoclonal antibody targeting amyloid β (Aβ) restores complement factor I bioactivity: Potential implications in age-related macular degeneration and Alzheimer’s disease. Kameran Lashkari, et al. PLoS One. 2018;13(5):e0195751. PMC5962057, F1
Pathway figure: Monoclonal antibody targeting amyloid B (AB) restores complement factor I bioactivity: Potential implications in age-related macular degeneration and Alzheimer’s disease
